MNXR191456: RXN-11042.c

Reaction: dimethyl diselenide = L-selenocysteine
Not balanced or not checked.

The same reaction in each source database:
- ModelSEED rxn21338 (RXN-11042.c): Selenocysteine = dimethyl diselenide
